Peptidoglycan recycling in Streptomyces coelicolor (strain ATCC BAA-471 / A3(2) / M145)

Class: Cell wall biogenesis

Member: Anhydro-N-acetylmuramic acid kinase, gene anmK (SCO7595), UniProt Q9EWI9, EC 2.7.1.170
  1,6-anhydro-N-acetyl-beta-muramate + ATP + H2O = N-acetyl-D-muramate 6-phosphate + ADP + H(+) [RHEA:24952]
  Evidence for the pathway: by sequence model
